Regulon: SocR regulon
Organism: Rhizobium etli CFN 42
Source: RegPrecise 3
Regulator type: Transcription factor
Regulation mode: repressor
Size: 4 genes in 2 operons
Method: comparative genomics reconstruction; positions are relative to the first gene's start codon
Biological process: Santhopine utilization
Effector: Mannopine; Deoxyfructosyl glutamine
Regulator family: LacI
Regulator locus tag: RHE_PF00256
Regulog: SocR - Rhizobiales

Regulated operons:
- socR. Sites: CAATGATACCGGTCTCCAAT at -96 (score 5.4); AAAAGAGACCGGTCTCACGA at -75 (score 6). Genes: socR (RHE_PF00256): Santhopine catabolism transcriptional regulator, LacI family.
- socA-socB-socD. Sites: TCGTGAGACCGGTCTCTTTT at -126 (score 6); ATTGGAGACCGGTATCATTG at -105 (score 5.4). Genes: socA (RHE_PF00255): Deoxyfructosyl glutamine and mannopine ABC transporter, periplasmic amino acid-binding protein; socB (RHE_PF00254): Deoxyfructosyl glutamine and mannopine ABC transporter, ATP-binding protein fused to permease component; socD (RHE_PF00253): Fructosyl-amino acid oxidase (EC 1.5.3.-).
